Pathway figure: Transcriptome and metabolome analyses provide crucial insights into the adaptation of chieh-qua to Fusarium oxysporum infection
Paper: Transcriptome and metabolome analyses provide crucial insights into the adaptation of chieh-qua to Fusarium oxysporum infection. Yanchun Qiao, et al. Front Plant Sci. 2024;15(NA). PMC11578706, F2
Automatic matches of the figure's words to Homo sapiens gene names (unchecked): MAPK1, MAPK3, MAPK11, MAPK12, MAPK13, MAPK14, MAPK8, MAPK9, MAPK10, MAP2K2, PADI3, PKN1, PROK1, ZFP36L1, ETF1, TFAP2C, COPA, MAP2K3, SUCLG2, GNB1, GNB2, GNB3, GNB4, GNB5, TBX1

Caption: Identify the DEGs involved in the plant MAPK signaling pathway and plant salicylic acid signaling transduction
